cis-octadec-9-enal (cpd16637) in ModelSEED biochemistry

Formed in:
- NADPH + cis-octadec-9-enoyl-coa <=> NADP + CoA + cis-octadec-9-enal (rxn12356)
Consumed in:
- NADH + cis-octadec-9-enal <=> NAD + cis-octadec-9-enol (rxn12355)